OptFlux repository model iRsp1095: Lipoic acid metabolism
Organism: an organism that the file does not name
4 reactions.

- Octanoyl-[acp] + Apoprotein <-> Acyl-carrierprotein + H + ProteinN6-(octanoyl)lysine in the cytosol. lipoate-protein ligase B, no gene assigned.
- Apoprotein + Lipoyl-[acp] <-> Acyl-carrierprotein + ProteinN6-(lipoyl)lysine + H in the cytosol. lipoate-protein ligase B, no gene assigned.
- 2 S-Adenosyl-L-methionine + 2 H + 2 Sulfur + ProteinN6-(octanoyl)lysine -> 2 5'-Deoxyadenosine + ProteinN6-(lipoyl)lysine + 2 L-Methionine in the cytosol. lipoyl synthase, no gene assigned.
- Octanoyl-[acp] + 2 S-Adenosyl-L-methionine + 2 H + 2 Sulfur <-> 2 5'-Deoxyadenosine + Lipoyl-[acp] + 2 L-Methionine in the cytosol. lipoyl synthase, no gene assigned.